# glycerate 2-kinase
EC 2.7.1.165
Class: Transferases > Transferring phosphorus-containing groups > Phosphotransferases with an alcohol group as acceptor
Systematic name: ATP:D-glycerate 2-phosphotransferase
Also called: D-glycerate-2-kinase; glycerate kinase (2-phosphoglycerate forming); ATP:(R)-glycerate 2-phosphotransferase

Reaction
- ATP + D-glycerate = ADP + 2-phospho-D-glycerate

Reactions in KEGG
- D-Glycerate + ATP <=> 2-Phospho-D-glycerate + ADP (R08572)

Substrates
- ATP; D-glycerate

Products
- ADP; 2-phospho-D-glycerate

Pathways
- Pentose phosphate pathway (map00030)
- Glycine, serine and threonine metabolism (map00260)
- Glycerolipid metabolism (map00561)
- Glyoxylate and dicarboxylate metabolism (map00630)
- Methane metabolism (map00680)
- Metabolic pathways (map01100)
- Biosynthesis of secondary metabolites (map01110)
- Microbial metabolism in diverse environments (map01120)

Comment
- A key enzyme in the nonphosphorylative Entner-Doudoroff pathway in archaea [1,2]. In the bacterium Hyphomicrobium methylovorum GM2 the enzyme is involved in formaldehyde assimilation I (serine pathway) [5]. In Escherichia coli the enzyme is involved in D-glucarate/D-galactarate degradation [6]. The enzyme requires a divalent metal ion [1].

Orthologs
- glycerate 2-kinase (glxK, garK, K00865): E. coli glxK, garK
- glycerate 2-kinase (gck, gckA, K11529): human GLYCTK

History
- EC 2.7.1.165 created 2010

References
- Liu B et al. A MOFRL family glycerate kinase from the thermophilic crenarchaeon, Sulfolobus tokodaii, with unique enzymatic properties. Biotechnol Lett 31:1937-41 (2009) PMID:19690808
- Reher M et al. Characterization of glycerate kinase (2-phosphoglycerate forming), a key enzyme of the nonphosphorylative Entner-Doudoroff pathway, from the thermoacidophilic euryarchaeon Picrophilus torridus. FEMS Microbiol Lett 259:113-9 (2006) PMID:16684110
- Liu B et al. A unique highly thermostable 2-phosphoglycerate forming glycerate kinase from the hyperthermophilic archaeon Pyrococcus horikoshii: gene cloning, expression and characterization. Extremophiles 11:733-9 (2007) PMID:17563835
- Noh M et al. Purification and characterization of glycerate kinase from the thermoacidophilic archaeon Thermoplasma acidophilum: an enzyme belonging to the second glycerate kinase family. Biotechnol Bioprocess Eng 11:344-350 (2006)
- Yoshida T et al. Purification and characterization of glycerate kinase from a serine-producing methylotroph, Hyphomicrobium methylovorum GM2. Eur J Biochem 210:849-54 (1992) PMID:1336459
- Hubbard BK et al. Evolution of enzymatic activities in the enolase superfamily: characterization of the (D)-glucarate/galactarate catabolic pathway in Escherichia coli. Biochemistry 37:14369-75 (1998) PMID:9772162
